# Il1a
Organism: Mus musculus
Protein name: Interleukin-1 alpha

Receptors in cell-cell communication lists:
Il1r1 (Interleukin-1 receptor type 1): listed by Baccin 2020, Cain 2020, CellTalkDB, ConnectomeDB2025, Ding 2016, NicheNet v1, OmniPath ligrecextra, Skelly 2018, Yuzwa 2016; inferred from the human pair; stimulation; Interleukin; secreted ligand; curators' verdict: not expressed; PMID 2946959, 7692435, 7775431, 19479203, 9565970, 7964161, 23331499, 8142597, 17507369
Il1r2 (Interleukin-1 receptor type 2): listed by Baccin 2020, Cain 2020, CellTalkDB, ConnectomeDB2025, NicheNet v1, OmniPath ligrecextra, Skelly 2018, Yuzwa 2016; inferred from the human pair; stimulation; Interleukin; secreted ligand; curators' verdict: not expressed; PMID 2946959, 7878046, 23395675, 1833184, 9862719, 25241761, 16971486
Il1rap (Interleukin-1 receptor accessory protein): listed by Baccin 2020, Cain 2020, CellTalkDB, ConnectomeDB2025, NicheNet v1, OmniPath ligrecextra, Skelly 2018, Yuzwa 2016; stimulation; Interleukin; secreted ligand; curators' verdict: not expressed; PMID 9820540, 9862719, 17507369, 7775431
Il1r1+Il1rap: listed by CellChatDB v2, LIANA mouse consensus; IL1 signalling; secreted signaling; KEGG: mmu04060
Il1r2+Il1rap: listed by LIANA mouse consensus